SynGO synapse annotation of Eps8
Organism: Mus musculus
Type: Gene Ontology causal activity model
Rationale: In synaptosomal fractions from hippocampal CA1 tissues GluN2B protein levels were significantly increased in Eps8-/- mice. 22/6/2017 Pim Fig.3 " Conditional deletion of Eps8 elevates synaptic GluN2B-containing NMDAR activity" Fig.4 "Conditional deletion of Eps8 increases synaptic GluN2B subunit expression" These two lines of evidence show that the number of receptor molecules in the synaptic density are increased. - ifenprodil used as Glun2B-selective antagonist. Experimental description: "synaptosomal fraction from hippocampal CA1 tissues to examine the expression patterns of NMDAR subunits in WT and Eps8-/- mice'"

Annotated activities:
1. activity of Eps8 [cell fractionation, immunodetection assay, patch-clamp recording, pharmacological assay, qualitative western immunoblotting: PMID 27450093]
   part of: regulation of postsynaptic membrane neurotransmitter receptor levels (occurs in glutamatergic synapse (part of hippocampal formation)) [PMID 27450093]

Gene products: Eps8